# hsa-miR-7-2-3p

Organism: Mus musculus
Source: miRTarBase
Content: experimentally tested microRNA to target interactions; genes are those of the organism named

Weak evidence from HITS-CLIP聽, PMID 24038734 (1):
Thbs1
